Can the Cytokine Profile According to ABO Blood Groups Be Related to Worse Outcome in COVID-19 Patients? Yes, They Can
Can the Cytokine Profile According to ABO Blood Groups Be Related to Worse Outcome in COVID-19 Patients? Yes, They Can. Álvaro Tamayo-Velasco, et al. Front Immunol. 2021;12:726283. PMC8548690, F6

Competitive inhibition of ACE2 by both anti-A antibodies and SARS-CoV-2 in blood group O patients. The SARS-CoV-2 and anti-A antibodies induced ACE2 downregulation. Ang-II can activate NF-κB pathway in AT1R-mediated inflammatory response, leading to the increased production of multiple inflammatory cytokines. Therefore, SARS-CoV2 had more difficulties to use ACE2 as the cellular entry receptor because of anti-A antibodies.

Candidate Homo sapiens genes, from OCR of the figure and alias matching: ACE2, TNF, IL17A
